Phosphoribosylformylglycinamidine cyclo-ligase (purM, PA0945); also called AIR synthase, AIRS, Phosphoribosyl-aminoimidazole synthetase

Organism: Pseudomonas aeruginosa PAO1
Location: Cytoplasm
General function: Involved in catalytic activity
Specific function: ATP + 2-(formamido)-N(1)-(5-phospho-D- ribosyl)acetamidine = ADP + phosphate + 5-amino-1-(5-phospho-D- ribosyl)imidazole

Metabolites:
2-(Formamido)-N(1)-(5-phospho-D-ribosyl)acetamidine; 2-(Formamido)-N1-(5-phospho-D-ribosyl)acetamidine; 5-Aminoimidazole ribonucleotide; Adenosine triphosphate; ADP; Hydrogen ion; Inorganic phosphate; Phosphate; Phosphoribosylformylglycineamidine

Gene Ontology:
Component: cell part; cytoplasm; intracellular part
Function: catalytic activity; cyclo-ligase activity; ligase activity; ligase activity, forming carbon-nitrogen bonds; phosphoribosylformylglycinamidine cyclo-ligase activity
Process: 'de novo' IMP biosynthetic process; cellular nitrogen compound metabolic process; IMP biosynthetic process; metabolic process; nitrogen compound metabolic process; nucleobase, nucleoside and nucleotide metabolic process; nucleobase, nucleoside, nucleotide and nucleic acid metabolic process; nucleoside phosphate metabolic process; nucleotide metabolic process; purine nucleoside monophosphate biosynthetic process; purine nucleotide biosynthetic process; purine nucleotide metabolic process; purine ribonucleoside monophosphate biosynthetic process